A KEGG ortholog group

Pathways:
Cytokine-cytokine receptor interaction (map04060)
Apoptosis (map04210)
JAK-STAT signaling pathway (map04630)
Pathways in cancer (map05200)

Diseases:
Congenital pulmonary alveolar proteinosis (H01122)

Functional classification:
KEGG Orthology (KO) > Brite Hierarchies > Protein families: signaling and cellular processes > Cytokine receptors
KEGG Orthology (KO) > Brite Hierarchies > Protein families: signaling and cellular processes > CD molecules
Cytokine receptors > Interleukin receptor families > IL3 receptor family
CD molecules > Proteins

Name of this ortholog: cytokine receptor common subunit beta
KEGG ortholog K04738
Symbol: CSF2RB, IL3RB, CD131

Genes in model organisms:
Homo sapiens (human): CSF2RB
Mus musculus (house mouse): Csf2rb, Csf2rb2
Rattus norvegicus (rat): Csf2rb
Danio rerio (zebrafish): csf2rb

Cross-references:
GO: 0004912

References:
Hayashida K et al. Molecular cloning of a second subunit of the receptor for human granulocyte-macrophage colony-stimulating factor (GM-CSF): reconstitution of a high-affinity GM-CSF receptor. Proc Natl Acad Sci U S A 87:9655-9 (1990) PMID:1702217
Jubinsky PT et al. The beta chain of the interleukin-3 receptor functionally associates with the erythropoietin receptor. Blood 90:1867-73 (1997) PMID:9292519
